Automatic matches of the figure's words to Homo sapiens gene names (unchecked): PDK1, GSK3B, CRKL
Automatic matches of the figure's words to Mus musculus gene names (unchecked): Pdk1, Gsk3b, gs, Gs, Sh2, Crkl

Caption: The schematic underlying mediation mechanism of CRKL on glucose metabolism in hepatocarcinoma. CRKL promotes glycolysis and glycogen synthesis through the PI3K/Akt pathway by increasing GLUT1 expression, potentiating HKII activity and inactivating GSK3β activity
Paper: CRKL promotes hepatocarcinoma through enhancing glucose metabolism of cancer cells via activating PI3K/Akt. Chunmei Guo, et al. J Cell Mol Med. 2021 Mar;25(5):2714-2724. PMC7933966, F6
Pathway figure: Schematic underlying mediation mechanism of CRKL on glucose metabolism in hepatocarcinoma
